Pathway figure: The transmembrane receptors for CSPGs and myelin-associated inhibitors and the signaling pathways downstream of two receptor protein tyrosine phosphatases (RPTPs)
Paper: Advances in the Signaling Pathways Downstream of Glial-Scar Axon Growth Inhibitors. Armin Sami, et al. Front Cell Neurosci. 2020;14:174. PMC7346763, F2
Automatic matches of the figure's words to Homo sapiens gene names (unchecked): MAG, RHOA, APC, MAP1B

Caption: Schematic of the transmembrane receptors for CSPGs and myelin-associated inhibitors and the signaling pathways downstream of two receptor protein tyrosine phosphatases (RPTPs). CSPGs induce growth inhibition by binding and activating several transmembrane receptors, including PTPσ, leukocyte common antigen related (LAR), NgR1, and NgR3. (A) Intracellularly, activation of PTPσ and LAR by CSPGs activate RhoA/ROCK signaling and inactivate Akt and Erk pathways. However, the two receptors use distinct pathways downstream of RhoA/ROCK, Akt/GSK-3β, and Erk signals to mediate inhibition of axon growth by CSPGs. CSPGs also can bind NgR1 and NgR3 to inhibit axon growth. Intracellularly, NgR functions are mediated mainly by the Rho pathway. Red-filled: signals conveyed by PTPσ. Green-filled: signals conveyed by LAR. Yellow-filled: signals shared by both PTPσ and LAR. Ig-like, immunoglobulin-like domains; FN-III, fibronectin Type III domains; D1, D1 domain; D2, D2 domain; S6K, S6 kinase. (B) Myelin-associated inhibitors (NogoA, MAG, and OMgp) interact with NgR1 (for all three) and NgR2 (for MAG) to suppress axonal growth through RhoA activation or other pathways.
